Left side:
- 2-hydroxy-6-(2-hydroxyphenoxy)-6-oxo-cis,cis-hexa-2,4-dienoate: CHEBI:19327; formula C12H9O6, charge -1; SMILES O=C(/C=C\C=C(\O)C(=O)[O-])Oc1ccccc1O
- H2O [water]: CHEBI:15377; formula H2O, charge 0; SMILES O
Right side:
- (2Z,4E)-2-hydroxyhexa-2,4-dienedioate [(2Z,4E)-2-hydroxymuconate(2−)]: CHEBI:28080; formula C6H4O5, charge -2; SMILES O=C([O-])/C=C/C=C(\O)C(=O)[O-]
- catechol: CHEBI:18135; formula C6H6O2, charge 0; SMILES Oc1ccccc1O
- H(+) [hydron]: CHEBI:15378; formula H, charge 1; SMILES [H+]
Reaction SMILES (left to right): O=C(/C=C\C=C(\O)C(=O)[O-])OC1=C(O)C=CC=C1.[H]O[H]>>O=C([O-])/C=C/C=C(\O)C(=O)[O-].OC1=C(O)C=CC=C1.[H+]
Status: approved, chemically balanced.

These participants make up RHEA:42480: 2-hydroxy-6-(2-hydroxyphenoxy)-6-oxo-cis,cis-hexa-2,4-dienoate + H2O = (2Z,4E)-2-hydroxyhexa-2,4-dienedioate + catechol + H(+)
Cross-references: MetaCyc R605-RXN; KEGG R05361
